Neuroinflammation
Homo sapiens pathway, WikiPathways WP4919
Classified as: regulatory pathway pertinent to the brain; neuron; stress response pathway; signaling pathway

Neuroinflammation is inflammation specific to parts of the central nervous system. It can be triggered by external or internal factors, such as UV damage, inflammatory cytokines and oxidative stress. Stress on the cell leads to activation of inflammatory response pathways that involve several transcription factors such as AP-1 and NFkB, which will lead to the transcription of several proteins and/or cytokines.

How the pathway is wired (the order is not curated; it follows the arrows of the diagram):
1. Oxidative Stress, inflammatory cytokines, UV -> TLR4
2. Oxidative Stress, inflammatory cytokines, UV -> PI3K
3. Oxidative Stress, inflammatory cytokines, UV -> JNK (MAPK8)
4. Oxidative Stress, inflammatory cytokines, UV -> MAPK14
5. TLR4 -> JNK (MAPK8)
6. JNK (MAPK8) -> JUN [nucleus]
7. JUN [nucleus] binds FOS:JUN complex
8. FOS:JUN complex drives transcription or translation of (COX2, COX1)
9. PI3K -> MTOR
10. PI3K -> AKT (RHOG)
11. MTOR -> IKKα (CHUK)
12. IKKα (CHUK) binds (p50 (ASCC1), p65 (RELA), IκBα (NFKBIA))
13. (p50 (ASCC1), p65 (RELA), IκBα (NFKBIA)) modifies (p50 (ASCC1), p65 (RELA), IκBα (NFKBIA))
14. (p50 (ASCC1), p65 (RELA), IκBα (NFKBIA)) -> nucleus
15. (p50 (ASCC1), p65 (RELA), IκBα (NFKBIA)) -> Proteolysis and IkB degradation
16. AKT (RHOG) -> IKKα (CHUK)
17. MAPK14 => AKT (RHOG)
18. MAPK14 drives transcription or translation of iNOS (NOS2)
19. iNOS (NOS2) -> (Calmodulin, Ca²⁺)
20. mitochondria -> [ROS]
21. [ROS] => p50 (ASCC1):p65 (RELA) complex
22. p50 (ASCC1):p65 (RELA) complex drives transcription or translation of Cytokines
23. p50 (ASCC1):p65 (RELA) complex drives transcription or translation of COX2 (PMID 29158945)
24. L-arginine + NADPH + O₂ -> NO + L-citrulline + NADP+
25. NO + H₂O -> Nitrate + O₂
26. Nitrate + NADPH -> Nitrite + NADP+ (catalysed by Nitrate reductase)

Also drawn, without a connecting line: 2xp50 (ASCC1) complex; 2xp65 (RELA) complex; IκBα (NFKBIA); TNF-α (ATP4B); IL-1B (ATP1B1)

Members (16): MAPK8, COX2, ATP1B1, ASCC1, RELA, COX1, JUN, FOS, RHOG, CHUK, MAPK14, NOS2, ATP4B, MTOR, NFKBIA, TLR4

Compounds: Calmodulin, L-arginine, NADPH, Nitrate, Ca²⁺, Nitrite, NO, O₂, L-citrulline, NADP+, H₂O

Linked pathways: ROS
Diagram labels: AP-1; NF-κB; Ubiquination and phosphorylation; Proteins
Literature for components:
- MAPK14: PMID 25012593
References:
- Xing B et al. (2015) Inhibition of neuronal p38α, but not p38β MAPK, provides neuroprotection against three different neurotoxic insults. J Mol Neurosci. PMID 25012593
- Shabab T et al. (2017) Neuroinflammation pathways: a general review. Int J Neurosci. PMID 27412492
- Liu T et al. (2017) NF-κB signaling in inflammation. Signal Transduct Target Ther. PMID 29158945